Pathways involved in tumor cell death
Chemotherapy Resistance Explained through Endoplasmic Reticulum Stress-Dependent Signaling. Entaz Bahar, et al. Cancers (Basel). 2019 Mar;11(3):338. PMC6468910, Figure 1

Pathways involved in tumor cell death. The chemotherapeutic treatment or chemotherapy mainly utilize three different pathways that lead to tumor cell death or apoptosis, which are (a) the extrinsic death receptor pathway, (b) the intrinsic mitochondrial pathway, and (c) the endoplasmic reticulum stress (ERS) pathway.

Text mining of the figure suggests these Homo sapiens genes: FAS, TNFRSF1A, TNFRSF10B, TNFRSF1B, TNFRSF10A, TNFRSF10C, TNFRSF10D
